Organism: Homo sapiens
Type: enzyme
EC: 6.4.1.4
Location: Mitochondrion matrix
General function: Involved in ligase activity
Domains: Carboxyl_trans (PF01039)

## Reactions
reaction R04138 (experimental data)

## Associated metabolites
Biotin (PMID 16707089, 17266990, 17254330, 17659996); Cer(d18:1/16:0); Adenosine triphosphate; 3-Methylglutaconyl-CoA; ADP; Phosphate; 3-Methylcrotonyl-CoA; (E)-2-Methylglutaconic acid (PMID 7059658); Hydrogen carbonate

## Pathways
2-Methyl-3-Hydroxybutryl CoA Dehydrogenase Deficiency (SMP00137); 3-Hydroxy-3-Methylglutaryl-CoA Lyase Deficiency (SMP00138); 3-hydroxyisobutyric acid dehydrogenase deficiency (SMP00521); 3-hydroxyisobutyric aciduria (SMP00522); 3-Methylcrotonyl Coa Carboxylase Deficiency Type I (SMP00237); 3-Methylglutaconic Aciduria Type I (SMP00139); 3-Methylglutaconic Aciduria Type III (SMP00140); 3-Methylglutaconic Aciduria Type IV (SMP00141); Beta-Ketothiolase Deficiency (SMP00173); Isobutyryl-coa dehydrogenase deficiency (SMP00523); Isovaleric acidemia (SMP00524); Isovaleric Aciduria (SMP00238); L-leucine degradation; Maple Syrup Urine Disease (SMP00199); Methylmalonate Semialdehyde Dehydrogenase Deficiency (SMP00384); Methylmalonic Aciduria (SMP00200); Propionic Acidemia (SMP00236); Valine, leucine and isoleucine degradation (map00280); Valine, leucine and isoleucine degradation (map00280)

## Gene Ontology
Biological process: cellular nitrogen compound metabolic process; coenzyme A metabolic process; leucine catabolic process
Cellular component: mitochondrial inner membrane; mitochondrial matrix
Function: ligase activity; catalytic activity
Molecular function: methylcrotonoyl-CoA carboxylase activity; ATP binding

## References
PMID 15489334, PMID 15372022, PMID 11170888, PMID 11181649, PMID 11406611

Protein: Methylcrotonoyl-CoA carboxylase beta chain, mitochondrial (gene MCCC2, UniProt Q9HCC0, HMDBP00508, locus 5q12-q13); also called 3-methylcrotonyl-CoA carboxylase 2, 3-methylcrotonyl-CoA carboxylase non-biotin-containing subunit, 3-methylcrotonyl-CoA:carbon dioxide ligase subunit beta, MCCase subunit beta